One subsystem of iSFxv_1172, a genome-scale metabolic model of Shigella flexneri 2002017: 1 reaction.

Boundary reactions, cytosol, both ways: 5,6,7,8-Tetrahydrofolate.

Subsystem: Intracellular source/sink